RHEA:83323: (2E,11Z)-docosadienoyl-CoA + H2O = (3S)-hydroxy-(11Z)-docosenoyl-CoA

Left side:
- (2E,11Z)-docosadienoyl-CoA [(2E,11Z)-docosadi-2,11-enoyl-CoA(4−)]: CHEBI:232888; formula C43H70N7O17P3S, charge -4; SMILES CCCCCCCCCC/C=C\CCCCCCC/C=C/C(=O)SCCNC(=O)CCNC(=O)[C@H](O)C(C)(C)COP(=O)([O-])OP(=O)([O-])OC[C@H]1O[C@@H](n2cnc3c(N)ncnc32)[C@H](O)[C@@H]1OP(=O)([O-])[O-]
- H2O [water]: CHEBI:15377; formula H2O, charge 0; SMILES O
Right side:
- (3S)-hydroxy-(11Z)-docosenoyl-CoA [(3S)-hydroxy-(11Z)-docos-11-enoyl-CoA(4−)]: CHEBI:232889; formula C43H72N7O18P3S, charge -4; SMILES CCCCCCCCCC/C=C\CCCCCCC[C@H](O)CC(=O)SCCNC(=O)CCNC(=O)[C@H](O)C(C)(C)COP(=O)([O-])OP(=O)([O-])OC[C@H]1O[C@@H](n2cnc3c(N)ncnc32)[C@H](O)[C@@H]1OP(=O)([O-])[O-]
Reaction SMILES (left to right): CCCCCCCCCC/C=C\CCCCCCC/C=C/C(=O)SCCNC(=O)CCNC(=O)[C@H](O)C(C)(C)COP(=O)([O-])OP(=O)([O-])OC[C@H]1O[C@@H](N2C=NC3=C2N=CN=C3N)[C@H](O)[C@@H]1OP(=O)([O-])[O-].[H]O[H]>>CCCCCCCCCC/C=C\CCCCCCC[C@H](O)CC(=O)SCCNC(=O)CCNC(=O)[C@H](O)C(C)(C)COP(=O)([O-])OP(=O)([O-])OC[C@H]1O[C@@H](N2C=NC3=C2N=CN=C3N)[C@H](O)[C@@H]1OP(=O)([O-])[O-]
Status: preliminary, chemically balanced.
Gene Ontology function: GO:0018812 3-hydroxyacyl-CoA dehydratase activity
Comment: Inferred from experimental evidence in parent RHEA:78915.
Specific form of: a long-chain (3S)-3-hydroxy fatty acyl-CoA = a long-chain (2E)-enoyl-CoA + H2O (RHEA:78915)

Literature: PMID:7042878
